Kinase: MAPK11 (mitogen-activated protein kinase 11)
Organism: Homo sapiens
Source: PhosphoSitePlus kinase-substrate dataset
Notation: residue and position, then seven residues on each side, with modifiable residues in lower case

Substrates (22):
- NLRP1 (NLR family pyrin domain containing 1): S107 PSEPHLGsPSQPTST (in vivo)
- ATF2 (activating transcription factor 2): T69 sVIVADQtPtPtRFL (in vivo and in vitro); T71 IVADQtPtPtRFLkN (in vivo and in vitro)
- PRKCE (protein kinase C epsilon): S350 RsKsAPtsPCDQEIK (in vitro)
- E2F1 (E2F transcription factor 1): T433 DCDFGDLtPLDF___ (in vitro); S403 PEEFISLsPPHEALD (in vitro); T433 DCDFGDLtPLDF___ (in vivo, mouse kinase); S403 PEEFISLsPPHEALD (in vivo, mouse kinase)
- EEF2K (eukaryotic elongation factor 2 kinase): S396 TFDsLPssPssAtPH (in vitro)
- KAT5 (lysine acetyltransferase 5): T106 VEVVsPAtPVPSETA (in vitro); T158 VEVVsPAtPVPSETA (in vitro)
- RPTOR (regulatory associated protein of MTOR complex 1): S771 SASSTLGsPENEEHI (in vivo and in vitro); S863 LtQsAPAsPtNkGVH (in vivo and in vitro)
- HNF4A (hepatocyte nuclear factor 4 alpha): S167 VLSRQItsPVsGING (in vivo)
- CDC25B (cell division cycle 25B): S249 kMEVEELsPLALGRF in M-inducer_phosp (in vitro)
- SREBF1 (sterol regulatory element binding transcription factor 1): S63 AGGtDPAsPDTSSPG (in vitro); T426 TEVEDTLtPPPsDAG (in vitro)
- GYS1 (glycogen synthase 1): S727 StPsEPLsPtssLGE (in vitro); T721 AtsssLStPsEPLsP (in vitro); S653 PsLsRHssPHQsEDE in Glycogen_syn (in vitro); S645 RPAsVPPsPsLsRHs in Glycogen_syn (in vitro)
- SNX27 (sorting nexin 27): S51 VRIVksEsGYGFNVR in PDZ (in vivo and in vitro)
- EGFR (epidermal growth factor receptor): S1039 tPLLSsLsAtsNNst (in vivo); T1041 LLSsLsAtsNNstVA (in vivo)
- EWSR1 (EWS RNA binding protein 1): T79 QPPTGYTtPTAPQAY (in vivo)
- HSF1 (heat shock transcription factor 1): S307 EPPsPPQsPRVEEAs in Vert_HS_TF (in vitro); S303 RVkEEPPsPPQsPRV in Vert_HS_TF (in vitro); S326 ssVDtLLsPTALIDs in Vert_HS_TF (in vitro)
- CCND3 (cyclin D3): T283 QGPsQtstPtDVtAI (in vitro)
- MAPKAPK5 (MAPK activated protein kinase 5): T182 IDQGDLMtPQFtPyY in Pkinase (in vitro)
- NR3C1 (nuclear receptor subfamily 3 group C member 1): S226 IDENCLLsPLAGEDD in GCR (in vivo)
- MAPK11 (mitogen-activated protein kinase 11): T241 RIMEVVGtPsPEVLA in Pkinase (in vitro); S261 HARTYIQsLPPMPQK in Pkinase (in vitro)
- ATF7 (activating transcription factor 7): T51 sVIIADQtPtPtRFL (in vivo)
- EP300 (EP300 lysine acetyltransferase): S12 VVEPGPPsAkRPKLs (in vivo)
- SOD2 (superoxide dismutase 2): T79 ALAKGDVtAQIALQP in Sod_Fe_N (in vivo and in vitro); S106 SIFWTNLsPNGGGEP in Sod_Fe_N (in vivo and in vitro)
